phenylacetyl-AMP + CoA = phenylacetyl-CoA + AMP + H(+)
Rhea reaction RHEA:69731

Left side:
- phenylacetyl-AMP [phenylacetyl-AMP(1−)]: CHEBI:188354; formula C18H19N5O8P, charge -1; SMILES Nc1ncnc2c1ncn2[C@@H]1O[C@H](COP(=O)([O-])OC(=O)Cc2ccccc2)[C@@H](O)[C@H]1O
- CoA [coenzyme A(4−)]: CHEBI:57287; formula C21H32N7O16P3S, charge -4; SMILES CC(C)(COP(=O)([O-])OP(=O)([O-])OC[C@H]1O[C@@H](n2cnc3c(N)ncnc32)[C@H](O)[C@@H]1OP(=O)([O-])[O-])[C@@H](O)C(=O)NCCC(=O)NCCS
Right side:
- phenylacetyl-CoA [phenylacetyl-CoA(4−)]: CHEBI:57390; formula C29H38N7O17P3S, charge -4; SMILES CC(C)(COP(=O)([O-])OP(=O)([O-])OC[C@H]1O[C@@H](n2cnc3c(N)ncnc32)[C@H](O)[C@@H]1OP(=O)([O-])[O-])[C@@H](O)C(=O)NCCC(=O)NCCSC(=O)Cc1ccccc1
- AMP [adenosine 5'-monophosphate(2−)]: CHEBI:456215; formula C10H12N5O7P, charge -2; SMILES Nc1ncnc2c1ncn2[C@@H]1O[C@H](COP(=O)([O-])[O-])[C@@H](O)[C@H]1O
- H(+) [hydron]: CHEBI:15378; formula H, charge 1; SMILES [H+]
Reaction SMILES (left to right): NC1=NC=NC2=C1N=CN2[C@@H]1O[C@H](COP(=O)([O-])OC(=O)CC2=CC=CC=C2)[C@@H](O)[C@H]1O.CC(C)(COP(=O)([O-])OP(=O)([O-])OC[C@H]1O[C@@H](N2C=NC3=C2N=CN=C3N)[C@H](O)[C@@H]1OP(=O)([O-])[O-])[C@@H](O)C(=O)NCCC(=O)NCCS>>CC(C)(COP(=O)([O-])OP(=O)([O-])OC[C@H]1O[C@@H](N2C=NC3=C2N=CN=C3N)[C@H](O)[C@@H]1OP(=O)([O-])[O-])[C@@H](O)C(=O)NCCC(=O)NCCSC(=O)CC1=CC=CC=C1.NC1=NC=NC2=C1N=CN2[C@@H]1O[C@H](COP(=O)([O-])[O-])[C@@H](O)[C@H]1O.[H+]
Status: approved, chemically balanced.
Comment: RHEA:69731 part of RHEA:20956
Specific form of: an acyl-AMP + CoA = an acyl-CoA + AMP + H(+) (RHEA:56904)

Literature: PMID:27102732, PMID:34260306
